Kinetic measurements of one enzymatic reaction
Sus scrofa: mannose-1-phosphate guanylyltransferase (EC 2.7.7.13).
  - forward direction; pH 7.5, 37 °C; Km(GTP) 0.001 M, concentration(GTP) 0.01 M, Vmax 5.55e-11 mol/s, concentration(D-Glucose 1-phosphate) 0.0002 M
  - reverse direction; pH 7.5, 37 °C; Vmax 7.167e-10 mol/s, concentration(Diphosphate) 0 to 0.005 M, concentration(GDPglucose) 0.001 M, Km(Diphosphate) 0.00033 M
  - reverse direction; rate law Noncompetitive inhibition; pH 7.5, 37 °C; Ki(GDPmannose) 2.4e-05 M, concentration(Diphosphate) 0.001 M, concentration(GDPglucose) 2e-05 to 0.0001 M
  - reverse direction; rate law Noncompetitive inhibition; pH 7.5, 37 °C; Ki(D-Mannose 1-phosphate) 6e-05 M, concentration(Diphosphate) 0.001 M, concentration(GDPglucose) 2e-05 to 0.0001 M
Sus scrofa: mannose-1-phosphate guanylyltransferase (EC 2.7.7.13), GMPPB (P0C5I2). Source: GDP-mannose pyrophosphorylase. Purification to homogeneity, properties, and utilization to prepare photoaffinity analogs (PMID 7688733).
  - forward direction; tissue liver; pH 7.5, 37 °C; Km(D-Glucose 1-phosphate) 0.00285 M, concentration(D-Glucose 1-phosphate) 0 to 0.002 M, Vmax 8.333e-11 mol/s, concentration(GTP) 0.0008 M

Reaction: GTP + D-Glucose 1-phosphate <-> Diphosphate + GDPglucose (SABIO-RK)